RHEA:78379: S-nitroso-CoA + L-cysteinyl-[protein] = S-nitroso-L-cysteinyl-[protein] + CoA

Left side:
- S-nitroso-CoA [S-nitroso-coenzyme A(4−)]: CHEBI:145546; formula C21H31N8O17P3S, charge -4; SMILES CC(C)(COP(=O)([O-])OP(=O)([O-])OC[C@H]1O[C@@H](n2cnc3c(N)ncnc32)[C@H](O)[C@@H]1OP(=O)([O-])[O-])[C@@H](O)C(=O)NCCC(=O)NCCSN=O
- L-cysteinyl-[protein]: GENERIC:10131; reactive part L-cysteine residue (CHEBI:29950)
Right side:
- S-nitroso-L-cysteinyl-[protein]: GENERIC:17091; reactive part S-nitroso-L-cysteine residue (CHEBI:149494)
- CoA [coenzyme A(4−)]: CHEBI:57287; formula C21H32N7O16P3S, charge -4; SMILES CC(C)(COP(=O)([O-])OP(=O)([O-])OC[C@H]1O[C@@H](n2cnc3c(N)ncnc32)[C@H](O)[C@@H]1OP(=O)([O-])[O-])[C@@H](O)C(=O)NCCC(=O)NCCS
Reaction SMILES (left to right): CC(C)(COP(=O)([O-])OP(=O)([O-])OC[C@H]1O[C@@H](N2C=NC3=C2N=CN=C3N)[C@H](O)[C@@H]1OP(=O)([O-])[O-])[C@@H](O)C(=O)NCCC(=O)NCCSN=O.*N[C@@H](CS)C(*)=O>>*N[C@@H](CSN=O)C(*)=O.CC(C)(COP(=O)([O-])OP(=O)([O-])OC[C@H]1O[C@@H](N2C=NC3=C2N=CN=C3N)[C@H](O)[C@@H]1OP(=O)([O-])[O-])[C@@H](O)C(=O)NCCC(=O)NCCS
Status: approved, chemically balanced.
Comment: Multi-step reaction: RHEA:78383 + RHEA:78387

Enzymes curated in Swiss-Prot (4 proteins, 4 organisms):
- Homo sapiens (Human): BLVRB, Flavin reductase (NADPH) (P30043; physiological direction left-to-right; experimental; PMID:38056462)
- Mus musculus (Mouse): Blvrb, Flavin reductase (NADPH) (Q923D2; physiological direction left-to-right; experimental; PMID:38056462)
- Aquarana catesbeiana (American bullfrog) (Rana catesbeiana): BLVRB, Flavin reductase (NADPH) (P55736; physiological direction left-to-right; by similarity)
- Bos taurus (Bovine): BLVRB, Flavin reductase (NADPH) (P52556; physiological direction left-to-right; by similarity)

Literature: PMID:38056462
